bevantolol
Rattus norvegicus, Comparative Toxicogenomics Database, MeSH C021148

Bevantolol results in decreased expression of mRNA:
- Adrb1 (PMID 17628611)
